Protoheme biosynthesis in Cucumis sativus (Cucumber)

Class: Porphyrin-containing compound metabolism

Sub-pathway: protoheme from protoporphyrin-IX
Step 1 of 1: Ferrochelatase-2, chloroplastic, gene HEMH, UniProt P42044, EC 4.98.1.1
  heme b + 2 H(+) = protoporphyrin IX + Fe(2+) [RHEA:22584]
  Location: Plastid, chloroplast
